Caption: Model for Akt1's regulatory role at the NMJ. Akt1 selectively affects A-type glutamate receptor abundance at the NMJ. Compromising Akt1 function reduced the levels of Dorsal and Cactus at the NMJ, two potential Akt1 targets that regulate GluRIIA levels. Loss of Akt1 also results in GluRIIA mislocalization to intracellular membrane compartments, suggesting that other Akt1 targets are involved as well. Akt1-dependent subsynaptic membrane expansion is mediated through a separate pathway where the Drosophila t-SNARE protein Gtaxin acts downstream of Akt1 function.
Paper: Akt regulates glutamate receptor trafficking and postsynaptic membrane elaboration at the Drosophila neuromuscular junction. Hyun-Gwan Lee, et al. Dev Neurobiol. 2013 Oct;73(10):723-743. PMC4352336, F9
Pathway figure: Model for Akt1's regulatory role at the NMJ
